RPS25 (ribosomal protein S25)
Signalling relations curated in SPIKE. Organism: Homo sapiens.

- Member of: 40S ribosomal complex (complex); Ribosomal proteins (family)
- Interacts with: GRB2 (Y2H) [PMID 17145710]; SGSM2 (IP) [PMID 16169070]; HAP1 (IP) [PMID 16169070, 16713569]